Glutamate/aspartate ABC transporter complex
Organism: Escherichia coli K-12
Complex Portal accession: CPX-4324
Also called: GltiJKL
Assembly: Heteropentamer

High affinity transporter of glutamate and aspartate. Member of the ATP-binding cassette (ABC) transporter family, prokaryote-type (PK-type) subfamily.

Properties: ATP-binding cassette (ABC) transporters are integral membrane proteins that actively transport molecules across the lipid membrane against a concentration gradient, using the energy derived from the hydrolysis of ATP. ABC transporters are composed of two transmembrane domains (TMDs) which are the integral membrane proteins and two nucleotide binding domain (NBDs) proteins associated with the TMDs on one side of the membrane. The TMDs form the transport channel and consist of several membrane-spanning alpha-helices. The NBDs bind and hydrolyse ATP. ATP binding induces conformational changes in the NBDs, forcing them into closer contact and forming the characteristic nucleotide sandwich dimer. This then causes a conformational change in the TMDs which results in the opening of the transport channel. The PK-type ABC transporters are importers that require additional periplasmic binding proteins to recruit substrates from the extracellular space and deliver them to the core transporter. Typically each component in PK-type ABC transporters is a separate protein, arising from an individual gene in an operon coding for the complete transporter.

Gene Ontology: ATPase-coupled polar amino acid-transporter activity (GO:0015426); ATP-binding cassette (ABC) transporter complex, substrate-binding subunit-containing (GO:0055052); L-glutamate import across plasma membrane (GO:0098712); L-aspartate import across plasma membrane (GO:0140009); ATP binding (GO:0005524); membrane (GO:0016020)

Components:
1. gltL (Glutamate/aspartate import ATP-binding protein GltL, UniProt P0AAG3), 2 copies
2. gltJ (Glutamate/aspartate import permease protein GltJ, UniProt P0AER3), 1 copy
3. gltK (Glutamate/aspartate import permease protein GltK, UniProt P0AER5), 1 copy
4. gltI (Glutamate/aspartate import solute-binding protein, UniProt P37902), 1 copy

Ligands: L-gutamate (CHEBI:16015); L-aspartate (CHEBI:17053)
EC: 7.4.2.1
Rhea reactions: RHEA:14673
Evidence: biological system reconstruction evidence based on inference from background scientific knowledge used in manual assertion (ECO:0005547)
References: PMID 336628